Atp5mf (MGI:MGI:1927558)
Organism: Mus musculus
Type: Gene Ontology causal activity model

Other statements:
- Atp5mf (located in mitochondrial inner membrane) [high throughput direct assay: PMID 12865426]
- Atp5mf (located in mitochondrion (part of brain)) [high throughput direct assay: PMID 14651853]
- Atp5mf (located in mitochondrion (part of heart)) [high throughput direct assay: PMID 14651853]
- Atp5mf (located in mitochondrion (part of liver)) [high throughput direct assay: PMID 14651853]
- Atp5mf (located in mitochondrion (part of metanephros)) [high throughput direct assay: PMID 14651853]
- Atp5mf (located in mitochondrion) [high throughput direct assay: PMID 18614015]